ARHGAP19 (Homo sapiens): relations recorded in Comparative Toxicogenomics Database
This database curates links between chemicals and genes. Its gene-to-gene pairs are inferred by rule, often only because both genes are linked to the same chemical, so the cited papers may not show a direct effect.

ARHGAP19 has its expression controlled by NOG [PMID 27188386].
ARHGAP19 is affected by 2,3,7,8-tetrachlorodibenzodioxine [PMID 20106945, 21570461, 21632981, 22574217, 32109520, 33387578]; Aflatoxin B2 alpha [PMID 30157460]; Arsenic [PMID 25304211]; CGP 52608 [PMID 28238834]; acrolein [PMID 32699268]; alpha-pinene [PMID 32699268]; aristolochic acid A [PMID 33212167]; atrazine [PMID 22378314]; benzene [PMID 21843810]; benzo[a]pyrene [PMID 30157460]; benzo[e]pyrene [PMID 30157460]; bisphenol A [PMID 29275510]; cadmium atom [PMID 24376830, 35301059]; calcitriol [PMID 21592394]; carbamazepine [PMID 25979313]; coumestrol [PMID 19167446]; dorsomorphin [PMID 27188386]; formaldehyde [PMID 23649840]; methapyrilene [PMID 30157460]; methyl methanesulfonate [PMID 23649840, 26011545]; ozone [PMID 32699268]; paracetamol [PMID 22230336, 29067470, 33387578]; phenylmercury acetate [PMID 26272509, 27188386]; quercetin [PMID 21632981]; sunitinib [PMID 31533062].
ARHGAP19 is affected by testosterone [PMID 21592394]; trichostatin A [PMID 26272509, 27188386]; valproic acid [PMID 23179753, 25979313, 27188386]; volatile organic compound [PMID 32699268]; zoledronic acid [PMID 20977926].
ARHGAP19 is in a complex with RORA.